GNB5-RGS7-RGS7BP complex
Homo sapiens, CORUM

In competi­tion experiments, the binding of R7BP and GPR158 to GNB5-RGS7 was found to be mutually exclusive.

Functions: plasma membrane; regulation of G protein-coupled receptor signaling pathway
Cell line: HEK293T/17 cells
Purification: anti tag coimmunoprecipitation
Reference: PMID 22689652

Subunits (3):
- GNB5 (G protein subunit beta 5): Guanine nucleotide-binding protein subunit beta-5
- RGS7 (regulator of G protein signaling 7): Regulator of G-protein signaling 7
- RGS7BP (regulator of G protein signaling 7 binding protein): Regulator of G-protein signaling 7-binding protein
